VXJPSOQJNUZHDN-YJFQKBDPSA-N
Type: small molecule
Organism: Homo sapiens
Identifier: CID:118708139

Targets:
- VXJPSOQJNUZHDN-YJFQKBDPSA-N (small molecule) up-regulates the activity of NMUR1 by chemical activation. PMID 31160049
- VXJPSOQJNUZHDN-YJFQKBDPSA-N (small molecule) up-regulates the activity of NMUR2 by chemical activation. PMID 31160049